Organism: Azoarcus olearius

Sub-pathway: isopentenyl diphosphate from 1-deoxy-D-xylulose 5-phosphate
Step 2 of 6: 2-C-methyl-D-erythritol 4-phosphate cytidylyltransferase, gene ispD (azo1682), UniProt A1K644, EC 2.7.7.60
  2-C-methyl-D-erythritol 4-phosphate + CTP + H(+) = 4-CDP-2-C-methyl-D-erythritol + diphosphate [RHEA:13429]
  Function: Catalyzes the formation of 4-diphosphocytidyl-2-C-methyl-D-erythritol from CTP and 2-C-methyl-D-erythritol 4-phosphate (MEP).
  Evidence for the pathway: by sequence model
Step 3 of 6: 4-diphosphocytidyl-2-C-methyl-D-erythritol kinase, gene ispE (azo0756), UniProt A1K3G8, EC 2.7.1.148
  4-CDP-2-C-methyl-D-erythritol + ATP = 4-CDP-2-C-methyl-D-erythritol 2-phosphate + ADP + H(+) [RHEA:18437]
  Evidence for the pathway: by sequence model
Step 4 of 6: 2-C-methyl-D-erythritol 2,4-cyclodiphosphate synthase, gene ispF (azo1683), UniProt A1K645, EC 4.6.1.12
  4-CDP-2-C-methyl-D-erythritol 2-phosphate = 2-C-methyl-D-erythritol 2,4-cyclic diphosphate + CMP [RHEA:23864]
  Cofactors: a divalent metal cation
  Function: Involved in the biosynthesis of isopentenyl diphosphate (IPP) and dimethylallyl diphosphate (DMAPP), two major building blocks of isoprenoid compounds. Catalyzes the conversion of 4-diphosphocytidyl-2-C-methyl-D-erythritol 2-phosphate (CDP-ME2P) to 2-C-methyl-D-erythritol 2,4-cyclodiphosphate (ME-CPP) with a corresponding release of cytidine 5-monophosphate (CMP).
  Evidence for the pathway: by sequence model
Step 6 of 6: 4-hydroxy-3-methylbut-2-enyl diphosphate reductase, gene ispH (azo1202), UniProt A1K4R4, EC 1.17.7.4
  isopentenyl diphosphate + 2 oxidized [2Fe-2S]-[ferredoxin] + H2O = (2E)-4-hydroxy-3-methylbut-2-enyl diphosphate + 2 reduced [2Fe-2S]-[ferredoxin] + 2 H(+) [RHEA:24488]
  dimethylallyl diphosphate + 2 oxidized [2Fe-2S]-[ferredoxin] + H2O = (2E)-4-hydroxy-3-methylbut-2-enyl diphosphate + 2 reduced [2Fe-2S]-[ferredoxin] + 2 H(+) [RHEA:24825]
  Cofactors: [4Fe-4S] cluster
  Evidence for the pathway: by sequence model

Pathway: isopentenyl diphosphate biosynthesis via DXP pathway (isoprenoid biosynthesis) in Azoarcus olearius.
